iodixanol
Homo sapiens, Comparative Toxicogenomics Database, MeSH C044834

Iodixanol results in increased phosphorylation of protein:
- AKT1, PLCG1 (PMID 34774977)

Iodixanol results in increased secretion of protein:
- HEXB (PMID 34774977)

Interactions in context:
- trigonelline inhibits the reaction [iodixanol results in increased secretion of HEXB protein] (PMID 34774977)
- 1-(6-((3-methoxyestra-1,3,5(10)-trien-17-yl)amino)hexyl)-1H-pyrrole-2,5-dione inhibits the reaction [iodixanol results in increased phosphorylation of PLCG1 protein] (PMID 34774977)
- trigonelline inhibits the reaction [iodixanol results in increased phosphorylation of PLCG1 protein] (PMID 34774977)

Effects on cell and tissue processes:
- iodixanol affects cellular calcium ion homeostasis, in Mast Cells, Cell Line (PMID 34774977)
- [iodixanol affects cellular calcium ion homeostasis] which results in increased abundance of Calcium, in Mast Cells, Cell Line (PMID 34774977)
- trigonelline inhibits the reaction [[iodixanol affects cellular calcium ion homeostasis] which results in increased abundance of Calcium], in Mast Cells, Cell Line (PMID 34774977)
- iodixanol results in increased histamine secretion, in Mast Cells, Cell Line (PMID 34774977)
- trigonelline inhibits the reaction [iodixanol results in increased histamine secretion], in Mast Cells, Cell Line (PMID 34774977)
- iodixanol affects vasodilation, in Heart (PMID 10878628)
